# Suprofen Drug Metabolism Action Pathway (PW144973)

Organism: Homo sapiens
Category: Drug Action

## Compounds and other labels in the diagram
Suprofen